LexA regulon
Pseudoalteromonas haloplanktis TAC125, RegPrecise 3

Biological process: SOS response
Effector: DNA damage
Regulator family: LexA
Regulator locus tag: PSHAa2873
Regulog: LexA - Alteromonadales
Regulator type: Transcription factor
Regulation mode: repressor
Size: 15 genes in 12 operons
Method: comparative genomics reconstruction; positions are relative to the first gene's start codon

Regulated operons:
- umuD-umuC. Site: TACTGTATACTTGTACAGTA at -41 (score 5.8). Genes: umuD (PSHAb0537): DNA polymerase V, subunit UmuD; umuC (PSHAb0536): DNA polymerase V, subunit UmuC.
- SSF52540. Sites: TACTGTATATGGGTACTGTA at -45 (score 4.9); TACTGTATAAAAACCCAGTG at -32 (score 5.6). Genes: SSF52540 (PSHAa1159): hypothetical protein, P-loop containing nucleoside triphosphate hydrolase family.
- dinB. Site: GGCTGTATAAATAAACAGTT at -32 (score 5.7). Genes: dinB (PSHAa2389): DNA polymerase IV (EC 2.7.7.7).
- topB. Site: AACTAGAGATATATAAAGTT at -94 (score 4.1). Genes: topB (PSHAa2356): DNA topoisomerase III (EC 5.99.1.2).
- lexA. Sites: AACTGTATATACTCACAGTT at -116 (score 5.7); TACTGTATGGAAAACCAGTT at -91 (score 5.5). Genes: lexA (PSHAa2873): SOS-response repressor and protease LexA (EC 3.4.21.88).
- uvrD. Site: AGCTGTGTATAAAAACAGTA at -84 (score 5.5). Genes: uvrD (PSHAa0122): ATP-dependent DNA helicase II.
- ATW7_03087. Site: AACTGTATATATAAACAGTG at -49 (score 6.3). Genes: ATW7_03087 (PSHAb0389): Putative orphan protein.
- dnaQ. Site: TACTGTTTTTATATACAGCC at 8 (score 5.4). Genes: dnaQ (PSHAa1996): DNA polymerase III epsilon subunit (EC 2.7.7.7).
- yebG. Site: TACTGTACATAAAAACAGTA at -70 (score 6.1). Genes: yebG (PSHAa0834): SOS regulon DNA damage-inducible protein.
- recN. Sites: CACTGTATAAATTAACAGTT at -43 (score 6); GACTGGATGGATAAACAGTA at -19 (score 5.3). Genes: recN (PSHAa1218): DNA repair protein RecN.
- recA. Site: TACTGTGATTTCATACAGTA at -53 (score 5.2). Genes: recA (PSHAa0694): Recombinase A.
- ruvC-ruvA-ruvB. Site: TACTGGTAATTTATACAGTG at -69 (score 5.3). Genes: ruvC (PSHAa1877): Crossover junction endodeoxyribonuclease RuvC (EC 3.1.22.4); ruvA (PSHAa1876): Holliday junction DNA helicase RuvA; ruvB (PSHAa1875): Holliday junction DNA helicase RuvB.
